Sptssb (MGI:MGI:1913433)
Organism: Mus musculus
Type: Gene Ontology causal activity model

Annotated activities:
- Sptssb acts causally upstream of or within obsolete regulation of serine C-palmitoyltransferase activity [PMID 26438849]
- Sptssb acts causally upstream of or within ceramide biosynthetic process [PMID 26438849]
- Sptssb acts causally upstream of or within endoplasmic reticulum organization (occurs in neuron) [PMID 26438849]
- Sptssb acts causally upstream of or within sphingolipid biosynthetic process [PMID 26438849]
Other statements:
- Sptssb (contributes to serine C-palmitoyltransferase activity) [PMID 26438849]
- Sptssb (part of serine palmitoyltransferase complex) [PMID 26438849]